Metabolic pathway of azathioprine/mercaptopurine metabolism
Therapeutic drug monitoring in patients with inflammatory bowel disease. Andres J Yarur, et al. World J Gastroenterol. 2014 Apr 7;20(13):3475-3484. PMC3974514, F1

Metabolic pathway of azathioprine/mercaptopurine metabolism. AZA: Azathioprine; MP: Mercaptopurine; TPMT: Thiopurine methyltransferase; XO: Xanthine oxidase; IMPDH: Inosine-5-monophosphate dehydrogenase; GMPS: Guanidine- 5-monophosphate synthetase; 6-TA: 6-Thiouric acid; 6-MMP: 6-Methyl- mercaptopurine; 6-TIMP, 6-Thioinosine monophosphate; 6-MeTIMP: 6-Methylthioinosine monophosphate; 6-MeTITP: 6-Methyl thioinosine triphosphate pyrophosphate; 6-TITP: 6-Thioinosine triphos- phate pyrophosphate; TXMP: Thioxanthosine monophosphate; 6-TGN: 6-Thioguanine nucleotides; 6-TGMP: 6-Thioguanine monophosphate; 6-TGDP: 6-Thioguanine diphosphate; 6-TGTP: 6-Thioguanine triphosphate.

Automatic matches of the figure's words to Homo sapiens gene names (unchecked): TPMT, GMPS, ITPA
